Type: protein
Organism: Homo sapiens

Targets:
[this protein] up-regulates the activity of SQSTM1 by ubiquitination. PMID 27368102
[this protein] up-regulates the activity of STING1 by ubiquitination. PMID 25254379

Regulator: RNF26
Identifier: Q9BY78
Protein name: E3 ubiquitin-protein ligase RNF26